Pathway figure: Myddosome and IRAK signaling in cancer
Paper: IRAK signaling in cancers: mechanisms, targeting, and clinical implications. Eric J. Vick, et al. Expert Opin Investig Drugs. 2025 Oct;34(10). PMC12784297, F1
Candidate Homo sapiens genes, from OCR of the figure and alias matching: MYD88, IRAK1, PRMT5, TRAF6, TIFAB

Caption: In normal cells, inflammatory signaling via TLR or IL-1R recruits MyD88 and promotes IRAK4 activation, though only the long isoform (IRAK4-L) is signaling-competent. IRAK4-L phosphorylates IRAK1, which activates TRAF6, leading to downstream pathway activation. In malignant cells, the inflammatory milieu enhances TLR/IL-1R signaling and receptor expression. Malignant cells show increased MyD88 and preferential expression of IRAK4-L, particularly in spliceosome-mutant and PRMT5-expressing cancers, along with elevated IRAK1 and TRAF6 (the latter often indirectly due to TET2 or DNMT3A mutations), driving downstream cancer cell pathways, such as proliferation, survival, increased cancer stem cell function, and inflammation. Negative regulators such as miR-145, miR-146a and TIFAB, genes within the deleted region on chromosome 5q, are often downregulated. Figure was adapted and modified from Trowbridge and Starczynowski, Journal of Experimental Medicine (2021)
